Drug: Dersimelagon phosphate (USAN)
KEGG drug D12148
Also called: Dersimelagon phosphoric acid (JAN)

[Properties]
  Formula: C36H45F4N3O5. H3PO4
  Exact mass: 773.3064
  Mol weight: 773.75

[Efficacy]
  Melanocortin 1 receptor agonist

[Targets]
  MC1R

[Pathways of the targets]
  Neuroactive ligand-receptor interaction (hsa04080)
  Melanogenesis (hsa04916)

[Classification]
  Target-based classification of drugs > G Protein-coupled receptors > Rhodopsin family > Melanocortin > MC1R

[Comment]
  Prevention of phototoxicity in adults and adolescents with Erythropoietic protoporphyria (EPP) and X-linked protoporphyria (XLP)
  Chemical structure group: DG03164

[Cross-references]
  CAS: 2490660-87-0
  PubChem: 497620561
